# ESR2-MED1 complex

Organism: Homo sapiens
Source: CORUM
Cell line: U2OS cells
Purification: two hybrid; gst pull down; surface plasmon resonance
Reference: PMID 10770935

MED1(DRIP205) interacts selectively with the estrogen receptor ligand-binding domain (LBD) in a ligand-dependent manner that is enhanced by agonist and inhibited by antagonists such as tamoxifen and raloxifene.

Subunits (2):
- ESR2 (estrogen receptor 2): Estrogen receptor beta
- MED1 (mediator complex subunit 1): Mediator of RNA polymerase II transcription subunit 1

Synonyms: ESR2-DRIP205 complex
Functions: nucleus; regulation of DNA-templated transcription; response to estradiol; cellular response to hormone stimulus
Drugs: Using different approaches such as GST-pulldown and 2-hybrid experiments, it was shown that estradiol (E2) increases the formation of the ESR2-MED1 complex (PMID: 10770935). Tamoxifen and raloxifene were found to inhibit formation of the complex.
